Protein: NCAPH (non-SMC condensin I complex subunit H)
Organism: Homo sapiens
Source: PhosphoSitePlus regulatory sites
Protein type: Cell cycle regulation
UniProt: Q15003

Modified sites with a known effect (2):
- S70 phosphorylation: ERLQRRRsRVFDLQF | domain Cnd2 | function: molecular association, regulation; intracellular localization | other binding: DNA (induced) | PMID 28817632
- S570 phosphorylation: PGLQAADsDDEDLDD | domain Cnd2 | function: phosphorylation | process: chromatin organization, altered | note: The phosphorylation of this site was half as strong in mitosis as compared to interphase NCAPH. This CK2 mediated site was dephosphorylated efficiently only on mitotic chromosomes.Dephosphorylation also occured using purified human condensin with Xenopus egg extract. Dephosphorylation of CK2 specific sites greatly increases supercoiling activity of NCAPH. Chromosome length in CK2 supplemented extracts was two-fold longer than in control extracts. | PMID 17066080
